EC 2.7.7.27: glucose-1-phosphate adenylyltransferase (BRENDA) (part 4 of 15)
Reaction: ATP + alpha-D-glucose 1-phosphate = diphosphate + ADP-glucose
KM in Zea mays: 0.19 mM for ATP (mutant BT2/P372A) [Georgelis 2009]; 0.21 mM for ATP (mutant BT2/Q213H) [Georgelis 2009]; 0.42 mM for ATP (mutant BT2/S163F) [Georgelis 2009]; 0.12 mM for ATP (wild type) [Boehlein 2010b]; 0.13 mM for ATP (small subunit mutant R107A) [Boehlein 2010b]; 0.19 mM for ATP (large subunit mutant R116A) [Boehlein 2010b]; 0.26 mM for ATP (large subunit mutant R381A) [Boehlein 2010b]; 0.36 mM for ATP (small subunit mutant R340A) [Boehlein 2010b]; 0.42 mM for ATP (large subunit mutant R146A) [Boehlein 2010b]; 1.1 mM for ATP (small subunit mutant R77K) [Boehlein 2010b]; 1.4 mM for ATP (large subunit mutant R104A) [Boehlein 2010b]; 0.017 mM for alpha-D-glucose 1-phosphate (chimeric enzyme, pH 7.4, 37°C, presence of 3-phosphoglycerate) [Boehlein 2013]; 0.04 mM for alpha-D-glucose 1-phosphate (wild-type, pH 7.4, 37°C, presence of 3-phosphoglycerate) [Boehlein 2013]; 0.053 mM for ATP (chimeric enzyme, pH 7.4, 37°C, presence of 3-phosphoglycerate) [Boehlein 2013]; 0.11 mM for ATP (wild-type, pH 7.4, 37°C, presence of 3-phosphoglycerate) [Boehlein 2013]; 0.3 mM for ATP (chimeric enzyme, pH 7.4, 37°C, presence of phosphate) [Boehlein 2013]; 0.58 mM for ATP (wild-type, pH 7.4, 37°C, presence of phosphate) [Boehlein 2013]; 0.9 mM for ATP (chimeric enzyme, pH 7.4, 37°C) [Boehlein 2013]; 1.81 mM for alpha-D-glucose 1-phosphate (wild-type, pH 7.4, 37°C, presence of phosphate) [Boehlein 2013]; 2.8 mM for alpha-D-glucose 1-phosphate (wild-type, pH 7.4, 37°C) [Boehlein 2013]; 4 mM for ATP (wild-type, pH 7.4, 37°C) [Boehlein 2013]; 6.79 mM for alpha-D-glucose 1-phosphate (chimeric enzyme, pH 7.4, 37°C, presence of phosphate) [Boehlein 2013]; 11.9 mM for alpha-D-glucose 1-phosphate (chimeric enzyme, pH 7.4, 37°C) [Boehlein 2013]; 0.038 mM for alpha-D-glucose 1-phosphate (large subunit mutant Q96G/D161G/A443R, presence of 3-phosphoglycerate, 37°C, pH 7.4) [Boehlein 2015]; 0.039 mM for alpha-D-glucose 1-phosphate (wild-type, presence of 3-phosphoglycerate, 37°C, pH 7.4) [Boehlein 2015]; 0.043 mM for ATP (large subunit mutant D161G, 37°C, pH 7.4) [Boehlein 2015]; 0.044 mM for ATP (large subunit mutant D161G, presence of 3-phosphoglycerate, 37°C, pH 7.4) [Boehlein 2015]; 0.057 mM for ATP (large subunit mutant Q96G/D161G/A443R, presence of 3-phosphoglycerate, 37°C, pH 7.4) [Boehlein 2015]; 0.06 mM for alpha-D-glucose 1-phosphate (large subunit mutant D161G, presence of 3-phosphoglycerate, 37°C, pH 7.4) [Boehlein 2015]; 0.069 mM for ATP (wild-type, presence of 3-phosphoglycerate, 37°C, pH 7.4) [Boehlein 2015]
KM in Zea mays: 0.1 mM for ATP (large subunit mutant Q96G/D161G/A443R, 37°C, pH 7.4) [Boehlein 2015]; 2.8 mM for alpha-D-glucose 1-phosphate (wild-type, 37°C, pH 7.4) [Boehlein 2015]; 4 mM for ATP (wild-type, 37°C, pH 7.4) [Boehlein 2015]; 6.8 mM for alpha-D-glucose 1-phosphate (large subunit mutant D161G, 37°C, pH 7.4) [Boehlein 2015]; 8.74 mM for alpha-D-glucose 1-phosphate (large subunit mutant Q96G/D161G/A443R, 37°C, pH 7.4) [Boehlein 2015]
kcat in Zea mays: turnover numbers for mosaic AGPases derived from protein motifs normally expressed in the Zea mays endosperm and the Solanum tuberosum tuber [Boehlein 2005]; 85 s-1 for alpha-D-glucose 1-phosphate (pH 7.4, 37°C, enzyme from Zea mays endosperm) [Boehlein 2005]; 98 s-1 for ATP (pH 7.4, 37°C, enzyme from Zea mays endosperm) [Boehlein 2005]; 26.21 s-1 for alpha-D-glucose 1-phosphate (pH 7.4, 37°C, mutant BT2-TI) [Georgelis 2008b]; 29.11 s-1 for ATP (pH 7.4, 37°C, mutant BT2-TI) [Georgelis 2008b]; 38.17 s-1 for alpha-D-glucose 1-phosphate (pH 7.4, 37°C, wild-type BT2) [Georgelis 2008b]; 42.88 s-1 for alpha-D-glucose 1-phosphate (pH 7.4, 37°C, mutant MP-TI) [Georgelis 2008b]; 43.32 s-1 for ATP (pH 7.4, 37°C, wild-type BT2) [Georgelis 2008b]; 49.03 s-1 for ATP (pH 7.4, 37°C, mutant MP-TI) [Georgelis 2008b]; 62.65 s-1 for alpha-D-glucose 1-phosphate (pH 7.4, 37°C, mutant MP) [Georgelis 2008b]; 69.34 s-1 for ATP (pH 7.4, 37°C, mutant MP) [Georgelis 2008b]; 16.17 s-1 for alpha-D-glucose 1-phosphate (mutant BT2/V227R) [Georgelis 2009]; 23.34 s-1 for alpha-D-glucose 1-phosphate (mutant BT2/D368S) [Georgelis 2009]; 29.36 s-1 for alpha-D-glucose 1-phosphate (mutant BT2/Q213H) [Georgelis 2009]; 32.87 s-1 for alpha-D-glucose 1-phosphate (mutant BT2/E438Q) [Georgelis 2009]; 34.65 s-1 for alpha-D-glucose 1-phosphate (mutant BT2/S163F) [Georgelis 2009]; 35.21 s-1 for alpha-D-glucose 1-phosphate (mutant BT2/H149S) [Georgelis 2009]; 35.77 s-1 for alpha-D-glucose 1-phosphate (mutant BT2/A508S) [Georgelis 2009]; 37.21 s-1 for alpha-D-glucose 1-phosphate (mutant BT2/C114A) [Georgelis 2009]; 38.12 s-1 for alpha-D-glucose 1-phosphate (mutant BT2/T361C) [Georgelis 2009]; 38.58 s-1 for alpha-D-glucose 1-phosphate (mutant BT2/M172T) [Georgelis 2009]; 39.17 s-1 for alpha-D-glucose 1-phosphate (wild type BT2/SH2) [Georgelis 2009]; 40.75 s-1 for alpha-D-glucose 1-phosphate (mutant BT2/C382F) [Georgelis 2009]; 41.91 s-1 for alpha-D-glucose 1-phosphate (mutant BT2/V502T) [Georgelis 2009]; 42.32 s-1 for alpha-D-glucose 1-phosphate (mutant BT2/P372A) [Georgelis 2009]; 59.86 s-1 for alpha-D-glucose 1-phosphate (mutant BT2/C424V) [Georgelis 2009]; 11 s-1 for ATP (large subunit mutant R104A) [Boehlein 2010b]; 11 s-1 for ATP (large subunit mutant R146A) [Boehlein 2010b]; 11 s-1 for ATP (small subunit mutant R77K) [Boehlein 2010b]; 16 s-1 for ATP (small subunit mutant R340A) [Boehlein 2010b]; 33 s-1 for ATP (large subunit mutant R116A) [Boehlein 2010b]; 69 s-1 for ATP (large subunit mutant R381A) [Boehlein 2010b]
kcat in Zea mays: 70 s-1 for ATP (small subunit mutant R107A) [Boehlein 2010b]; 98 s-1 for ATP (wild type) [Boehlein 2010b]; 2-3.7 s-1 for ATP (wild-type, pH 7.4, 37°C, presence of phosphate) [Boehlein 2013]; 35.2 s-1 for ATP (wild-type, pH 7.4, 37°C) [Boehlein 2013]; 42.6 s-1 for ATP (wild-type, pH 7.4, 37°C, presence of 3-phosphoglycerate) [Boehlein 2013]; 47.5 s-1 for ATP (chimeric enzyme, pH 7.4, 37°C, presence of 3-phosphoglycerate) [Boehlein 2013]; 67.6 s-1 for ATP (chimeric enzyme, pH 7.4, 37°C) [Boehlein 2013]; 70.6 s-1 for ATP (chimeric enzyme, pH 7.4, 37°C, presence of phosphate) [Boehlein 2013]; 35.2 s-1 for ATP (wild-type, 37°C, pH 7.4) [Boehlein 2015]; 48.8 s-1 for ATP (large subunit mutant D161G, 37°C, pH 7.4) [Boehlein 2015]; 72.4 s-1 for ATP (large subunit mutant Q96G/D161G/A443R, 37°C, pH 7.4) [Boehlein 2015]
Specific activity in Zea mays: 4.4 µmol/min/mg [Amir 1972]; 34 µmol/min/mg [Plaxton 1987]; 1.43 µmol/min/mg [Fuchs 1979]; 41.1 µmol/min/mg (recombinant enzyme from maize endosperm) [Boehlein 2005]; leaf metabolites of wild-type and transgenic wheat plants [Smidansky 2007]; 0.72 µmol/min/mg (purified mutant Mos(1-198, 377-475) in absence of 3-phosphoglycerate) [Boehlein 2008b]; 1.47 µmol/min/mg (purified mutant Mos(1-376) in absence of 3-phosphoglycerate) [Boehlein 2008b]; 1.68 µmol/min/mg (purified mutant Mos(1-198, 430-475) in absence of 3-phosphoglycerate) [Boehlein 2008b]; 1.78 µmol/min/mg (purified mutant Mos(1-198, 377-429) in absence of 3-phosphoglycerate) [Boehlein 2008b]; 1.8 µmol/min/mg (purified mutant Mos(1-277) in absence of 3-phosphoglycerate) [Boehlein 2008b]; 2.45 µmol/min/mg (purified wild-type enzyme, in absence of 3-phosphoglycerate) [Boehlein 2008b]; 4.87 µmol/min/mg (purified mutant Mos(1-198) in absence of 3-phosphoglycerate) [Boehlein 2008b]; 6.14 µmol/min/mg (purified mutant Mos(1-198, 430-475) in presence of 3-phosphoglycerate) [Boehlein 2008b]; 6.81 µmol/min/mg (purified mutant Mos(1-198, 377-429) in presence of 3-phosphoglycerate) [Boehlein 2008b]; 7.29 µmol/min/mg (purified mutant Mos(1-277) in presence of 3-phosphoglycerate) [Boehlein 2008b]; 8.59 µmol/min/mg (purified mutant Mos(1-198, 377-475) in presence of 3-phosphoglycerate) [Boehlein 2008b]; 9.38 µmol/min/mg (purified mutant Mos(1-376) in presence of 3-phosphoglycerate) [Boehlein 2008b]; 10.87 µmol/min/mg (purified mutant Mos(1-198) in presence of 3-phosphoglycerate) [Boehlein 2008b]; 21.81 µmol/min/mg (purified wild-type enzyme in presence of 3-phosphoglycerate) [Boehlein 2008b]; 7.8 µmol/min/mg (large subunit mutant D161G, 55°C, pH 7.4) [Boehlein 2015]; 13.1 µmol/min/mg (large subunit mutant D161G, 37°C, pH 7.4) [Boehlein 2015]; 15.2 µmol/min/mg (wild-type, 37°C, pH 7.4) [Boehlein 2015]
Function in Zea mays: malfunction (a lack of Bt2-encoded AGPase triggers large-scale changes on the transcriptional level that concern mainly genes involved in carbohydrate or amino acid metabolic pathways) [Cossegal 2008]; physiological function (ADP-glucose pyrophosphorylase is a key regulatory enzyme in starch synthesis) [Cossegal 2008]; physiological function (ADP-glucose pyrophosphorylase catalyzes the rate-limiting step in starch biosynthesis) [Georgelis 2009, Boehlein 2010a, Boehlein 2010b]
Localisation in Zea mays: amyloplast [Kleczkowski 1991]; cytosol (of endosperm, enzyme small subunit Bt2) [Roesti 2007a]; cytoplasm (Bt2a, transcript coding for the cytoplasmic isoform, almost exclusively expressed in the developing endosperm) [Cossegal 2008]; plastid (Bt2a, alternative transcript coding for a plastidial isoform) [Cossegal 2008]
Source tissue in Zea mays: seed [Amir 1972, Preiss 1978, Smidansky 2003]; endosperm [Plaxton 1987, Fuchs 1979, Crevillen 2003, Greene 1998, Burger 2003, Smidansky 2003, Johnson 2003, Boehlein 2005, Linebarger 2005, Roesti 2007a, Boehlein 2008a, Georgelis 2008b, Cossegal 2008, Georgelis 2009, Boehlein 2010a, Boehlein 2010b]; endosperm (22 days old) [Hannah 1975]; endosperm (maize) [Kleczkowski 1991, Preiss 1978]; leaf [Kleczkowski 1991, Preiss 1978, Crevillen 2003, Ballicora 2004, Roesti 2007a, Slewinski 2008, Boehlein 2008b]; embryo [Preiss 1978, Crevillen 2003]; endosperm (enzyme small subunit Bt2) [Roesti 2007a]; leaf (enzyme small subunit L2) [Roesti 2007a]; kernel [Cossegal 2008]
Post-translational modification in Zea mays: side-chain modification [Preiss 1978]; side-chain modification (substitution of two lysine residues into maize enzyme to produce a variant containing the three lysines found in the large subunit of potato enzyme has no effect on 3-phosphoglycerate activation of the maize enzyme) [Burger 2003]
Variants in Zea mays: H333T (Sh2hs33, coexpression with wild-type Brittle2: 5 min 60°C heat treatment, 76% remaining activity in comparison to the 26% remaining activity of wild-type Shrunken2/Brittle2, enhanced subunit interaction in this mutant) [Greene 1998]; H333T/T460I (Sh2hs40, coexpression with wild-type Brittle2: 5 min 60°C heat treatment, 72% remaining activity in comparison to the 26% remaining activity of wild-type Shrunken2/Brittle2) [Greene 1998]; R104T (Sh2hs16, coexpression with wild-type Brittle2: 5 min 60°C heat treatment, 37% remaining activity in comparison to the 26% remaining activity of wild-type Shrunken2/Brittle2) [Greene 1998]; R217P/H333T (Sh2hs47, coexpression with wild-type Brittle2: 5min 60°C heat treatment, about 65% remaining activity in comparison to the 26% remaining activity of wild-type Shrunken2/Brittle2) [Greene 1998]; L38E (UpReg-1, this mutation greatly increases activation by 3-phosphoglycerate) [Burger 2003]; L93Thr (Sh2-UR1, this mutation does not alter 3-phosphoglycerate activation and phosphate inhibition) [Burger 2003]; mosaic AGPases derived from protein motifs normally expressed in the Zea mays endosperm and the Solanum tuberosum tuber. Km for ATP and alpha-D-glucose 1-phosphate do not differ significantly for the mosaic enzymes in the presence of 3-phosphoglycerate. 2fold increase in Km for ATP when the potato small subunit is combined with the maize large subunit (Pss/Mls). Interestingly, the turnover number is increased for all mosaics [Boehlein 2005]; S34E/Y36C (significant increase in heat stability as compared to wild-type enzyme) [Linebarger 2005]; S34Q/Y36C (significant increase in heat stability as compared to wild-type enzyme. The ratio of turnover-number to KM-value for ATP is 2.1fold higher than wild-type ratio, the ratio of turnover-number to KM-value for alpha-D-glucose 1-phosphate is 2.6fold higher than wild-type ratio) [Linebarger 2005]; Y36C (significant increase in heat stability as compared to wild-type enzyme) [Linebarger 2005]; expression of maize Sh2r6hs transgene, a modified maize Sh2 cDNA coding sequence with alterations conferring reduced sensitivity to phosphate inhibition and greater heat stability, in Triticum aestivum results in increased photosynthetic rates under high light but not low light conditions, peaking at 7 days after flowering. Transgenic plants show increases in levels of fructose, glucose, and sucrose in flag leaves at 7 and 14 days after flowering [Smidansky 2007]; mutant Sh2r6hs, expressed in transgenic wheat plants, shows increases in ADP-glucose, UDP-glucose, and fructose at maturity , phenotype, overview [Smidansky 2007]
Variants in Zea mays: identification of a mutant allele of the leaf-expressed small subunit of ADP-glucose pyrophosphorylase agps-m1, the AGPase mutant is unable to synthesize transitory starch and lacks leaf starch, phenotype, overview [Slewinski 2008]; F332S (site-directed mutagenesis in the potato part of the chimeric mutant) [Boehlein 2008b]; H341Y (site-directed mutagenesis in the potato part of the chimeric mutant) [Boehlein 2008b]; I323V (site-directed mutagenesis in the potato part of the chimeric mutant) [Boehlein 2008b]; expression of the maize/potato small subunit mosaic mutant MP, Mos(1-198), containing the first 198 amino acids of the small subunit of the maize endosperm enzyme and the last 277 amino acids from the potato tuber enzyme, Mos(1-198) and its derivatives are expressed exclusively with the wild-type maize large subunit, SH2. In the absence of activator, performs like a wild-type AGPase that is partially activated with 3-phosphoglycerate, enzymatic activity in the absence of 3-phosphoglycerate is substantially 2-5fold higher than that of wild-type enzyme, while in presence of 3-phosphoglycerate, Mos(1-198) AGPase activity is actually less than that of wild-type enzyme, phenotype, mutant Mos(1-198) naturally occurs in a semiactivated state in the absence of an activator, overview. Mutational exchange of carboxylterminal region containing 15 polymorphic amino acids from 377 to 475 to create Mos(1-198, 430-475) and Mos(1-198, 377-429) leading to reduced enzyme activity independent of 3-phosphoglycerate. Constructed mutant Mos(1-277) exhibits 3-phosphoglycerate-independent activity that is less than mutant Mos(1-198) and wild-type activity. Mutant Mos(1-321) has no detectible activity in the absence of 3-phosphoglycerate. In the presence of 3-phosphoglycerate however, Mos(1-321) activity in the reverse direction is identical to that of Mos(1-277), overview [Boehlein 2008b]; N369H (site-directed mutagenesis in the potato part of the chimeric mutant) [Boehlein 2008b]; V347M (site-directed mutagenesis in the potato part of the chimeric mutant) [Boehlein 2008b]; heat-stable small subunit variant MP is composed of sequences from the maize endosperm and the potato tuber small subunit, construction of a double mutant MP-TI, which may lead to increased starch yield when expressed in monocot endosperms [Georgelis 2008b]; T462I (random mutagenesis, small subunit mutant BT2-TI, BT2-TI exhibits enhanced heat stability compared to wildtype maize endosperm AGPase) [Georgelis 2008b]
Variants in Zea mays: bt2-H2328 (mutant, an insertion is located in exon 6 of the Bt2 gene generating a 9-bp duplication of bases TGATGTGAC, position 4,422 - 4,431, a comparative transcriptome analysis of wild-type and bt2-H2328 kernels at mid-development leads to the conclusion that the lack of Bt2-encoded AGPase triggers large-scale changes on the transcriptional level that concern mainly genes involved in carbohydrate or amino acid metabolic pathways) [Cossegal 2008]; A508S (large subunit mutation) [Georgelis 2009]; C114A (large subunit mutation) [Georgelis 2009]; C382F (large subunit mutation) [Georgelis 2009]; C424V (large subunit mutation) [Georgelis 2009]; D368S (large subunit mutation) [Georgelis 2009]; E438Q (large subunit mutation) [Georgelis 2009]; H149S (large subunit mutation) [Georgelis 2009]; M172T (large subunit mutation) [Georgelis 2009]; P372A (large subunit mutation) [Georgelis 2009]; Q213H (large subunit mutation) [Georgelis 2009]; S163F (large subunit mutation) [Georgelis 2009]; T361C (large subunit mutation) [Georgelis 2009]; V227R (large subunit mutation) [Georgelis 2009]; V502T (large subunit mutation) [Georgelis 2009]; R104A (large subunit mutant, several arginine side chains contact the bound sulfate ions in the potato structure and likely play important roles in allosteric effector binding, mutagenesis is applied to the corresponding Arg residues of AGPase in maize) [Boehlein 2010b]; R107A (small subunit mutant, several arginine side chains contact the bound sulfate ions in the potato structure and likely play important roles in allosteric effector binding, mutagenesis is applied to the corresponding Arg residues of AGPase in maize) [Boehlein 2010b]; R116A (large subunit mutant, several arginine side chains contact the bound sulfate ions in the potato structure and likely play important roles in allosteric effector binding, mutagenesis is applied to the corresponding Arg residues of AGPase in maize) [Boehlein 2010b]; R146A (large subunit mutant, several arginine side chains contact the bound sulfate ions in the potato structure and likely play important roles in allosteric effector binding, mutagenesis is applied to the corresponding Arg residues of AGPase in maize) [Boehlein 2010b]; R340A (small subunit mutant, several arginine side chains contact the bound sulfate ions in the potato structure and likely play important roles in allosteric effector binding, mutagenesis is applied to the corresponding Arg residues of AGPase in maize) [Boehlein 2010b]
Variants in Zea mays: R381A (large subunit mutant, several arginine side chains contact the bound sulfate ions in the potato structure and likely play important roles in allosteric effector binding, mutagenesis is applied to the corresponding Arg residues of AGPase in maize) [Boehlein 2010b]; R77K (small subunit mutant, several arginine side chains contact the bound sulfate ions in the potato structure and likely play important roles in allosteric effector binding, mutagenesis is applied to the corresponding Arg residues of AGPase in maize) [Boehlein 2010b]; construction of a hybrid AGPase composed of portions from the maize endosperm and the potato tuber AGPases in the small subunit paired with a wild-type maize large subunit. The chimeric maize/potato heat stable enzyme lacks the cysteine responsible for redox changes [Boehlein 2013]; D161G (large subunit mutant isolated by iterative saturation mutagenesis to improve heat stability of the enzyme) [Boehlein 2015]; Q96G/D161G/A443R (large subunit mutant isolated by iterative saturation mutagenesis to improve heat stability of the enzyme. Mutant additionally shows an increase affinity for activator 3-phosphoglyceric acid) [Boehlein 2015]
Subunits in Zea mays: homotetramer (4 * 54000 SDS-PAGE) [Plaxton 1987]; homotetramer (4 * 96000, SDS-PAGE) [Fuchs 1979]; heterotetramer (plant enzymes, composed of two large, 51000-60000 Da, and two small subunits, 50000-55000 Da) [Kleczkowski 1991]; homotetramer (bacterial enzyme is composed of four equally-sized subunits) [Kleczkowski 1991]; homotetramer [Preiss 1978, Salamone 2000]; heterotetramer [Ballicora 2004]; the enzyme exists in two forms that have significantly different stabilities and do not interconvert rapidly [Boehlein 2008a]; the three-dimensional monomer structures of the mutants AGPases BT2, BT2-TI, MP and MP-TI are modeled after the potato small subunit, overview [Georgelis 2008b]; heterotetramer (consists of two small and two large subunits, BT2/SH2) [Georgelis 2009]; heterotetramer (containing two small and two large subunits) [Boehlein 2010a, Boehlein 2010b]
Molecular weight in Zea mays: 54000 Da (4 * 54000 SDS-PAGE) [Plaxton 1987]; 230000 Da (gel filtration) [Plaxton 1987]; 96000 Da (4 * 96000, SDS-PAGE) [Fuchs 1979]; 235000 Da (enzyme B, gel filtration) [Fuchs 1979]; 375000 Da (enzyme A, gel filtration) [Fuchs 1979]; 400000 Da (enzyme A, PAGE) [Fuchs 1979]; 237000-253000 Da (sucrose density gradient centrifugation) [Hannah 1975]; 210000-240000 Da [Kleczkowski 1991]; amino acid composition and comparison [Preiss 1978, Salamone 2000]; 200000 Da (density gradient centrifugation) [Greene 1998]; 200000 Da [Salamone 2000, Burger 2003]; 220000 Da (gel filtration) [Burger 2003]
pH optimum in Zea mays: 7-7.5 (ADP-glucose synthesis, Tris buffer) [Amir 1972]; 7-8 (ADP-glucose synthesis, HEPES buffer) [Amir 1972]; 7.4 [Plaxton 1987]; 7.4 (assay at) [Boehlein 2008b, Georgelis 2008b]; 7.4 (activity assay) [Georgelis 2009, Boehlein 2010a, Boehlein 2010b]
pH range in Zea mays: 6-8.3 (about half-maximal activity at pH 6.0 and 8.3, Tris buffer) [Amir 1972]; 6.1-8.5 (about half-maximal activity at pH 6.1 and about 80% of maximal activity at pH 8.5, HEPES buffer) [Amir 1972]
Temperature optimum in Zea mays: 37 °C (assay at) [Boehlein 2008b, Georgelis 2008b]; 37 °C (activity assay) [Georgelis 2009, Boehlein 2010a, Boehlein 2010b]
pI in Zea mays: 7.02 (ADP-glucose pyrophosphorylase B) [Fuchs 1979]
Thermal stability in Zea mays: 60 °C (76% remaining activity of mutant enzyme Sh2hs33 in comparison to the 26% remaining activity of wild-type Shrunken2/Brittle2) [Greene 1998]; ATP and ADP-Glc, but not Glc-1-P and diphosphate, protect AGPase from thermal inactivation, 3-PGA acts synergistically, overview [Boehlein 2008a]; 42 °C (wild-type AGPAse in the absence of 3-phosphoglycerate has a half-life of 1 min, whereas mutant Mos(1-198) has a half-life of 5.5 min, when 3-phosphoglycerate is added to the wid-type enzyme, the half-life increases to 5.5 min and the half-life of the mutant is incrwased to 9.4 min) [Boehlein 2008b]; 42 °C (half-lives of wild-type and mutant enzymes lay between 2 and 17 min, overview) [Georgelis 2008b]; 53 °C (half-lives of wild-type and mutant enzymes lay between 2 and 16 min, overview) [Georgelis 2008b]; 55 °C (wild-type, complete loss of activity) [Boehlein 2015]
Stability in Zea mays: freeze-thawing reduces activity by 70%, high ionic strength, ATP and Mg2+ stabilize [Amir 1972]; PMSF and chymostatin prevent proteolysis during purification, not p-aminobenzamidine, N-alpha-p-tosyl-L-lysine chloromethylketone, NEM, PCMB, benzamidine, leupeptin, pepstatin or EDTA [Plaxton 1987]; phosphate, in the absence of 3-PGA, stabilizes endosperm AGPase [Boehlein 2008a]; bovine serum albumin stabilizes the purified enzyme at 0.5 mg/ml [Boehlein 2008b]
Storage in Zea mays: -20°C, in 60% (NH4)2SO4, 15 weeks [Amir 1972]; -80°C, majority of activity is retained for several months, recombinant enzyme from maize and mosaic AGPases derived from protein motifs normally expressed in the Zea mays endosperm and the Solanum tuberosum tuber [Boehlein 2005]
Cloning in Zea mays: survey of plant species and tissues from which cDNA sequences encoding the small and large subunit of ADPG pyrophosphorylase are available [Kleczkowski 1991]; expression of the wild-type and mutant enzymes in Escherichia coli, Shrunken2, Sh2 encodes the large subunit and Brittle2, Bt2 encodes the small subunit, cloning and expression of the heat-stable variant Sh2hs33 and Bt2 in the yeast two-hybrid expression system [Greene 1998]; expression in Escherichia coli AC70R1-504 [Burger 2003]; mosaic AGPases derived from protein motifs normally expressed in the Zea mays endosperm and the Solanum tuberosum tuber, expression in Escherichia coli [Boehlein 2005]; altered AGP large subunit (Sh2r6hs) from maize containing two alterations relative to the wild-type maize Sh2 sequence is introduced into wheat. The rev6 alteration confers reduced phosphate inhibition and decreased heat stability in maize and the hs alteration increases AGP subunit interactions and enzyme stability in Escherichia coli. Low-level expression of Sh2r6hs under control of the maize Sh2 promoter increases yield in wheat [Meyer 2004]; DNA and amino acid sequence determination and analyis, expression analysis, sequence comparison and phylogenetic analysis: two paralogous genes encoding small subunits of AGPase in maize, Bt2 and L2, replace the single alternatively spliced gene found in other cereal species, overview [Roesti 2007a]; DNA and amino acid sequence determination and analyis, expression analysis, sequence comparison and phylogenetic analysis: two paralogous genes encoding small subunits of AGPase in maize, Bt2 and L2, replace the single alternatively spliced gene found in other cereal species, overview, Bt2 has arised as a result of the tetraploidization of the maize genome [Roesti 2007a]; DNA and amino acid sequence determination and analyis, expression analysis, sequence comparison and phylogenetic analysis: two paralogous genes encoding small subunits of AGPase in maize, Bt2 and L2, replace the single alternatively spliced gene found in other cereal species, overview, L2 has arised as a result of the tetraploidization of the maize genome [Roesti 2007a]; expression of maize large subunit mutant Sh2r6hs in Triticum aestivum endosperm under control of the maize Sh2 promoter, plants are grown from F2 derived F3 seeds of crosses between Sh2r6hs expressing lines 161-12 or GS8 and their parent variety Hi-Line [Smidansky 2007]; expression of wild-type and mutant AGPases in Escherichia coli strain AC70R1-504, wild-type BT2 and mutant BT2-TI show very low expression levels, overview [Georgelis 2008b]
Cloning in Zea mays: the flanking sequences of the mutant bt2-H2328 are cloned and sequenced [Cossegal 2008]; for expression in Escherichia coli AC70R1-504 cells [Georgelis 2009, Boehlein 2010a, Boehlein 2010b]; expression in Escherichia coli [Boehlein 2015]
Purification in Zea mays: partial [Amir 1972, Plaxton 1987, Fuchs 1979, Hannah 1975, Preiss 1978]; endosperm [Plaxton 1987, Fuchs 1979, Preiss 1978]; whole kernels [Plaxton 1987]; isozyme A [Fuchs 1979]; recombinant enzyme [Burger 2003]; recombinant mosaic AGPases derived from protein motifs normally expressed in the Zea mays endosperm and the Solanum tuberosum tuber [Boehlein 2005]; recombinant wild-type and mutant AGPases using protamine sulfate and ammonium sulfate fractionation, followed by ion exchange and hydroxyapatite chromatography [Boehlein 2008b]; by protamine sulfate and ammonium sulfate fractionation, followed by anion-exchange and affinity chromatography [Georgelis 2009]
Application in Zea mays: agriculture (expression of maize Sh2r6hs transgene, a modified maize Sh2 cDNA coding sequence with alterations conferring reduced sensitivity to phosphate inhibition and greater heat stability, in Triticum aestivum results in increased photosynthetic rates under high light but not low light conditions, peaking at 7 days after flowering. Transgenic plants show increases in levels of fructose, glucose, and sucrose in flag leaves at 7 and 14 days after flowering) [Smidansky 2007]
Names used in Zea mays: ADP-glucose pyrophosphorylase [Ballicora 2004, Linebarger 2005, Meyer 2004, Roesti 2007a, Smidansky 2007, Slewinski 2008, Boehlein 2008a, Boehlein 2008b, Georgelis 2008b, Cossegal 2008, Georgelis 2009, Boehlein 2010a, Boehlein 2010b]; ADPGlc PPase [Ballicora 2004]; adenosine diphosphate glucose pyrophosphorylase [Boehlein 2005, Boehlein 2008b]; AGPase [Boehlein 2005, Slewinski 2008, Boehlein 2008a, Boehlein 2008b, Georgelis 2008b, Cossegal 2008, Georgelis 2009, Boehlein 2010a, Boehlein 2010b]; AGP [Meyer 2004, Roesti 2007a, Smidansky 2007]; BT2 (small subunit of AGPase) [Cossegal 2008]; BT2 (maize AGPase endosperm small subunit) [Georgelis 2009]; SH2 (maize AGPase endosperm large subunit) [Georgelis 2009]; Brittle-2 (small subunit) [Boehlein 2015]; BT2 (small subunit) [Boehlein 2015]; SH2 (large subunit) [Boehlein 2015]; Shrunken-2 (large subunit) [Boehlein 2015]
Organism in Zea mays: expression in [Wang 2007a]

References:
[Amir 1972] Amir, J.; Cherry, J.H. Purification and properties of adenosine diphosphoglucose pyrophosphorylase from sweet corn (1972), Plant Physiol., 49, 893-897.
[Plaxton 1987] Plaxton, W.C.; Preiss, J. Purification and properties of nonproteolytic degraded ADPglucose pyrophosphorylase from maize endosperm (1987), Plant Physiol., 83, 105-112.
[Fuchs 1979] Fuchs, R.L.; Smith, J.D. The purification and characterization of ADP-glucose pyrophosphorylase A from developing maize seeds (1979), Biochim. Biophys. Acta, 566, 40-48.
[Hannah 1975] Hannah, L.C.; Nelson, O.E. Characterization of adenosine diphosphate glucose pyrophosphorylases from developing maize seeds (1975), Plant Physiol., 55, 297-302.
[Kleczkowski 1991] Kleczkowski, L.A.; Villand, P.; Lönneborg, A.; Olsen O.A.; Lüthi, E. Plant ADP-glucose pyrophosphoylase - recent advances and biotechnological perspectives (1991), Z. Naturforsch. C, 46c, 605-612.
[Preiss 1978] Preiss, J. Regulation of adenosine diphosphate glucose pyrophosphorylase (1978), Adv. Enzymol. Relat. Areas Mol. Biol., 46, 317-381.
[Crevillen 2003] Crevillen, P.; Ballicora, M.A.; Merida, A.; Preiss, J.; Romero, J.M. The different large subunit isoforms of Arabidopsis thaliana ADP-glucose pyrophosphorylase confer distinct kinetic and regulatory properties to the heterotetrameric enzyme (2003), J. Biol. Chem., 278, 28508-28515.
[Greene 1998] Greene, T.W.; Hannah, L.C. Enhanced stability of maize endosperm ADP-glucose pyrophosphorylase is gained through mutants that alter subunit interactions (1998), Proc. Natl. Acad. Sci. USA, 95, 13342-13347.
[Salamone 2000] Salamone, P.R.; Greene, T.W.; Kavakli, I.H.; Okita, T.W. Isolation and characterization of a higher plant ADP-glucose pyrophosphorylase small subunit homotetramer (2000), FEBS Lett., 482, 113-118.
[Burger 2003] Burger, B.T.; Cross, J.M.; Shaw, J.R.; Caren, J.R.; Greene, T.W.; Okita, T.W.; Hannah, L.C. Relative turnover numbers of maize endosperm and potato tuber ADP-glucose pyrophosphorylases in the absence and presence of 3-phosphoglyceric acid (2003), Planta, 217, 449-456.
[Smidansky 2003] Smidansky, E.D.; Martin, J.M.; Hannah, L.C.; Fischer, A.M.; Giroux, M.J. Seed yield and plant biomass increases in rice are conferred by deregulation of endosperm ADP-glucose pyrophosphorylase (2003), Planta, 216, 656-664.
[Johnson 2003] Johnson, P.E.; Patron, N.J.; Bottrill, A.R.; Dinges, J.R.; Fahy, B.F.; Parker, M.L.; Waite, D.N.; Denyer, K. A low-starch barley mutant, riso 16, lacking the cytosolic small subunit of ADP-glucose pyrophosphorylase, reveals the importance of the cytosolic isoform and the identity of the plastidial small subunit (2003), Plant Physiol., 131, 684-696.
[Ballicora 2004] Ballicora, M.A.; Iglesias, A.A.; Preiss, J. ADP-glucose pyrophosphorylase: A regulatory enzyme for plant starch synthesis (2004), Photosynth. Res., 79, 1-24.
[Boehlein 2005] Boehlein, S.K.; Sewell, A.K.; Cross, J.; Stewart, J.D.; Hannah, L.C. Purification and characterization of adenosine diphosphate glucose pyrophosphorylase from maize/potato mosaics (2005), Plant Physiol., 138, 1552-1562.
[Linebarger 2005] Linebarger, C.R.; Boehlein, S.K.; Sewell, A.K.; Shaw, J.; Hannah, L.C. Heat stability of maize endosperm ADP-glucose pyrophosphorylase is enhanced by insertion of a cysteine in the N-terminus of the small subunit (2005), Plant Physiol., 139, 1625-1634.
[Meyer 2004] Meyer, F.D.; Smidansky, E.D.; Beecher, B.; Greene, T.W.; Giroux, M.J. The maize Sh2r6hs ADP-glucose pyrophosphorylase (AGP) large subunit confers enhanced AGP properties in transgenic wheat (Triticum aestivum) (2004), Plant Sci., 167, 899-911.
[Roesti 2007a] Roesti, S.; Denyer, K. Two paralogous genes encoding small subunits of ADP-glucose pyrophosphorylase in maize, Bt2 and L2, replace the single alternatively spliced gene found in other cereal species (2007), J. Mol. Evol., 65, 316-327.
[Wang 2007a] Wang, Z.; Chen, X.; Wang, J.; Liu, T.; Liu, Y.; Zhao, L.; Wang, G. Increasing maize seed weight by enhancing the cytoplasmic ADP-glucose pyrophosphorylase activity in transgenic maize plants (2007), Plant Cell Tissue Organ Cult., 88, 83-92.
[Smidansky 2007] Smidansky, E.D.; Meyer, F.D.; Blakeslee, B.; Weglarz, T.E.; Greene, T.W.; Giroux, M.J. Expression of a modified ADP-glucose pyrophosphorylase large subunit in wheat seeds stimulates photosynthesis and carbon metabolism (2007), Planta, 225, 965-976.
[Slewinski 2008] Slewinski, T.L.; Ma, Y.; Baker, R.F.; Huang, M.; Meeley, R.; Braun, D.M. Determining the role of Tie-dyed1 in starch metabolism: epistasis analysis with a maize ADP-glucose pyrophosphorylase mutant lacking leaf starch (2008), J. Hered., 99, 661-666.
[Boehlein 2008a] Boehlein, S.K.; Shaw, J.R.; Stewart, J.D.; Hannah, L.C. Heat stability and allosteric properties of the maize endosperm ADP-glucose pyrophosphorylase are intimately intertwined (2008), Plant Physiol., 146, 289-299.
[Boehlein 2008b] Boehlein, S.K.; Shaw, J.R.; Stewart, J.D.; Hannah, L.C. Characterization of an autonomously activated plant adenosine diphosphate glucose pyrophosphorylase (2008), Plant Physiol., 149, 318-326.
[Georgelis 2008b] Georgelis, N.; Hannah, L.C. Isolation of a heat-stable maize endosperm ADP-glucose pyrophosphorylase variant (2008), Plant Sci., 175, 247-254.
[Cossegal 2008] Cossegal, M.; Chambrier, P.; Mbelo, S.; Balzergue, S.; Martin-Magniette, M.L.; Moing, A.; Deborde, C.; Guyon, V.; Perez, P.; Rogowsky, P. Transcriptional and metabolic adjustments in ADP-glucose pyrophosphorylase-deficient bt2 maize kernels (2008), Plant Physiol., 146, 1553-1570.
[Georgelis 2009] Georgelis, N.; Shaw, J.R.; Hannah, L.C. Phylogenetic analysis of ADP-glucose pyrophosphorylase subunits reveals a role of subunit interfaces in the allosteric properties of the enzyme (2009), Plant Physiol., 151, 67-77.
[Boehlein 2010a] Boehlein, S.K.; Shaw, J.R.; Stewart, J.D.; Hannah, L.C. Studies of the kinetic mechanism of maize endosperm ADP-glucose pyrophosphorylase uncovered complex regulatory properties (2010), Plant Physiol., 152, 1056-1064.
[Boehlein 2010b] Boehlein, S.K.; Shaw, J.R.; Hannah, L.C.; Stewart, J.D. Probing allosteric binding sites of the maize endosperm ADP-glucose pyrophosphorylase (2010), Plant Physiol., 152, 85-95.
[Boehlein 2013] Boehlein, S.K.; Shaw, J.R.; Hwang, S.K.; Stewart, J.D.; Curtis Hannah, L. Deciphering the kinetic mechanisms controlling selected plant ADP-glucose pyrophosphorylases (2013), Arch. Biochem. Biophys., 535, 215-226.
[Boehlein 2015] Boehlein, S.K.; Shaw, J.R.; Stewart, J.D.; Sullivan, B.; Hannah, L.C. Enhancing the heat stability and kinetic parameters of the maize endosperm ADP-glucose pyrophosphorylase using iterative saturation mutagenesis (2015), Arch. Biochem. Biophys., 568, 28-37.